EC 1.14.16.1: phenylalanine 4-monooxygenase (BRENDA) (part 2 of 12)

Protein (continued):
- phhA (P30967); Chromobacterium violaceum, Chromobacterium violaceum NBRC 12614, Chromobacterium violaceum ATCC 12472 [Erlandsen 2002, Volner 2003, Loaiza 2008, Kino 2009, Ronau 2013, Flydal 2013, Ronau 2014, Subedi 2016, Ye 2016]
- phhA (Q47XN7); Colwellia psychrerythraea [Flydal 2013]
- Q5MR21; Armigeres subalbatus [Infanger 2004]
- Q8I901; Aedes aegypti [Infanger 2004]
- Q8TEY0 (gene pah); Homo sapiens [Dobrowolski 2007]

Reaction and mechanism:
- L-phenylalanine + a 5,6,7,8-tetrahydropteridine + O2 = L-tyrosine + a 4a-hydroxy-5,6,7,8-tetrahydropteridine (1H-15N HSQC NMR spectra are obtained of the 15N-labeled protein alone and in the presence of phenylalanine. Regulatory domain of phenylalanine hydroxylase can bind phenylalanine, consistent with the presence of an allosteric site for the amino acid); Rattus norvegicus [Li 2011]
- L-phenylalanine + a 5,6,7,8-tetrahydropteridine + O2 = L-tyrosine + a 4a-hydroxy-5,6,7,8-tetrahydropteridine (analysis of conformational changes upon substrate binding); Homo sapiens [Thorolfsson 2003]
- L-phenylalanine + a 5,6,7,8-tetrahydropteridine + O2 = L-tyrosine + a 4a-hydroxy-5,6,7,8-tetrahydropteridine (catalytic mechanism); Rattus norvegicus [Pavon 2006]
- L-phenylalanine + a 5,6,7,8-tetrahydropteridine + O2 = L-tyrosine + a 4a-hydroxy-5,6,7,8-tetrahydropteridine (enzyme requires an initial reduction of Cu2+ to Cu+ for activation); Chromobacterium violaceum [Pember 1986]
- L-phenylalanine + a 5,6,7,8-tetrahydropteridine + O2 = L-tyrosine + a 4a-hydroxy-5,6,7,8-tetrahydropteridine (hydrogen/deuterium exchange monitored by mass spectrometry is used to gain insight into local conformational changes accompanying activation of rat phenylalanine hydroxylase by phenylalanine. Peptides in the regulatory and catalytic domains that lie in the interface between these two domains show large increases in the extent of deuterium incorporation from solvent in the presence of phenylalanine); Rattus norvegicus [Li 2010]
- L-phenylalanine + a 5,6,7,8-tetrahydropteridine + O2 = L-tyrosine + a 4a-hydroxy-5,6,7,8-tetrahydropteridine (mechansim, conformational transition and hysteresis); Homo sapiens [Stokka 2003]
- L-phenylalanine + a 5,6,7,8-tetrahydropteridine + O2 = L-tyrosine + a 4a-hydroxy-5,6,7,8-tetrahydropteridine (molecular mechanism); Caenorhabditis elegans [Calvo 2008]
- L-phenylalanine + a 5,6,7,8-tetrahydropteridine + O2 = L-tyrosine + a 4a-hydroxy-5,6,7,8-tetrahydropteridine (proposed catalytic cycle); Homo sapiens [Andreas Andersen 2002]
- L-phenylalanine + a 5,6,7,8-tetrahydropteridine + O2 = L-tyrosine + a 4a-hydroxy-5,6,7,8-tetrahydropteridine (residues S391 and G332 are important for activity); Homo sapiens [Kim 2006]
- L-phenylalanine + a 5,6,7,8-tetrahydropteridine + O2 = L-tyrosine + a 4a-hydroxy-5,6,7,8-tetrahydropteridine (sequential ter-bi mechansim, L-phenylalanine is the middle substrate in order of binding); Chromobacterium violaceum [Volner 2003]
- L-phenylalanine + a 5,6,7,8-tetrahydropteridine + O2 = L-tyrosine + a 4a-hydroxy-5,6,7,8-tetrahydropteridine (structural analysis reveal an additional L-Phe binding site at the regulatory domain of full-length cePAH. This site involves the GA(S)L/ISRP motifs, which are also found in ACT domains of other L-Phe binding proteins); Caenorhabditis elegans [Flydal 2010]
- L-phenylalanine + a 5,6,7,8-tetrahydropteridine + O2 = L-tyrosine + a 4a-hydroxy-5,6,7,8-tetrahydropteridine (substrate and oxygen binding site, reaction mechanism, structure-function analysis); Homo sapiens, Rattus norvegicus, Chromobacterium violaceum [Teigen 2005]
- L-phenylalanine + a 5,6,7,8-tetrahydropteridine + O2 = L-tyrosine + a 4a-hydroxy-5,6,7,8-tetrahydropteridine (substrate binding triggers structural changes throughout the entire tetrameric enzyme); Homo sapiens [Andersen 2003]
- L-phenylalanine + a 5,6,7,8-tetrahydropteridine + O2 = L-tyrosine + a 4a-hydroxy-5,6,7,8-tetrahydropteridine kinetics, molecular dynamics simulations, structure-energetics calculations, and molecular interaction fields, structure-function analysis; Homo sapiens [Pey 2006]

Natural substrates and products:
- enzyme deletion mutations are involved in development of the autosomal recessive genetic disorder phenylketonuria, overview; Homo sapiens [Kozak 2006]
- hyperphenylalaninemia comprises a group of autosomal recessive disorders mainly caused by phenylalanine hydroxylase gene mutations; Homo sapiens [Daniele 2007]
- hyperphenylalaninemia is a group of autosomal recessive disorders caused by a wide range of PAH gene variants; Homo sapiens [Daniele 2008]
- the enzyme is important in the metabolism of xenobiotic thioether substrates, overview; Homo sapiens, Rattus norvegicus [Patel 2007]
- additional information; comment, then products: pterin-4a-carbinolamine dehydratase, PCD, is an essential component of the phenylalanine hydroxylase system, catalyzing the regeneration of the essential cofactor (6R)-L-erythro-5,6,7,8-tetrahydrobiopterin, i.e. (6R)BH4, PHA is implicated in primapterinuria, a variant form of phenylketonuria, phenylalanine hydroxylase system overview (not stated); Homo sapiens [Pey 2006]
- L-phenylalanine + (6R)-L-erythro-5,6,7,8-tetrahydrobiopterin + O2 -> L-tyrosine + 4a-hydroxy-(6R)-L-erythro-5,6,7,8-tetrahydrobiopterin; Homo sapiens [Pey 2006]
- L-phenylalanine + (6R)-tetrahydrobiopterin + O2 -> L-tyrosine + (6R)-dihydrobiopterin + H2O (in mammals rate-limiting step in complete catabolism of phenylalanine to CO2 and water); Rattus norvegicus [Kaufman 1987b]
- L-phenylalanine + 5,6,7,8-tetrahydrobiopterin + O2 -> L-tyrosine + 4a-hydroxy-tetrahydrobiopterin; Rattus norvegicus [Pavon 2006]
- L-phenylalanine + 5,6,7,8-tetrahydrobiopterin + O2 -> L-tyrosine + 4a-hydroxytetrahydrobiopterin; Homo sapiens [Lee 2008]
- L-phenylalanine + tetrahydrobiopterin + O2 -> L-tyrosine + 4a-hydroxy-tetrahydrobiopterin; Homo sapiens, Chromobacterium violaceum [Leandro 2006, Kim 2006, Han 2006]
- L-phenylalanine + tetrahydrobiopterin + O2 -> L-tyrosine + 4a-hydroxy-tetrahydrobiopterin (modelling of cellular regulation); Homo sapiens [Boonyapiwat 2005]
- L-phenylalanine + tetrahydrobiopterin + O2 -> L-tyrosine + 4a-hydroxytetrahydrobiopterin; Homo sapiens, Rattus norvegicus, Chromobacterium violaceum, Colwellia psychrerythraea 34H, Chromobacterium violaceum ATCC 12472, Dictyostelium discoideum, Dictyostelium discoideum AX2, Caenorhabditis elegans, Legionella pneumophila, Colwellia psychrerythraea, Legionella pneumophila 130b, Pseudomonas fluorescens, Pseudomonas aeruginosa, Pseudomonas putida, Cupriavidus necator, Xanthomonas campestris, Mus musculus [Daniele 2007, Bercovich 2008a, Li 2008, Loaiza 2008, Leiros 2007, Patel 2007, Gramer 2007, Dobrowolski 2007, Nascimento 2008, Jaffe 2013, Roberts 2013, Daubner 2013, Ronau 2013, Kim 2012, Flydal 2013, Flydal 2012, Carluccio 2013, Shi 2012, Ronau 2014, Roberts 2014, Zhang 2015, Subedi 2016, Hayakawa 2017, Ye 2016, Ramirez 2017]
- L-phenylalanine + tetrahydrobiopterin + O2 -> L-tyrosine + 4a-hydroxytetrahydrobiopterin; further papers [Leandro 2017a, Leandro 2017b, Pecimonova 2017, Yu 2014, Meisburger 2016, Zhang 2016, Chadha 2015, Carluccio 2016, Reblova 2015, Baruteau 2014, Shen 2016, Becher 2016, Arturo 2016, Fuchs 2014, Patel 2016, Vandenbossche 2016]
- L-phenylalanine + tetrahydrobiopterin + O2 -> L-tyrosine + 4a-hydroxytetrahydrobiopterin (enzyme mutations can lead to phenylketonuria and BH4-responsive hyperphenylalaninemia in case of enzyme deficiency); Homo sapiens [Zurflueh 2008]
- L-phenylalanine + tetrahydrobiopterin + O2 -> L-tyrosine + 4a-hydroxytetrahydrobiopterin (enzyme mutations can lead to phenylketonuria, overview); Homo sapiens [Yan 2008, Bercovich 2008b]
- L-phenylalanine + tetrahydrobiopterin + O2 -> L-tyrosine + 4a-hydroxytetrahydrobiopterin (impact of the enzyme structure on its regulation, overview); Homo sapiens [Siltberg-Liberles 2008]
- L-phenylalanine + tetrahydrobiopterin + O2 -> L-tyrosine + 4a-hydroxytetrahydrobiopterin (mechanism and regulation of the enzyme, which is involved in synthesis of a melamin compound required for cuticle synthesis, overview); Caenorhabditis elegans [Calvo 2008]
- L-phenylalanine + tetrahydrobiopterin + O2 -> L-tyrosine + 4a-hydroxytetrahydrobiopterin (mutations in the pah gene, e.g. manifestating in the regulatory domain, can lead to phenylketonuria, patients respond to treatment with tetrahydrobiopterin, overview); Homo sapiens [Wang 2007]
- L-phenylalanine + tetrahydrobiopterin + O2 -> L-tyrosine + 4a-hydroxytetrahydrobiopterin (the enzyme catalyzes the catabolism of L-Phe, mainly in the liver, and is increased in response to L-Phe, determination of dietary requirement for L-phenylalanine, overview); Gallus gallus [Lartey 2008]
- L-phenylalanine + tetrahydrobiopterin + O2 -> L-tyrosine + 4a-hydroxytetrahydrobiopterin (the native regulation system is designed to maintain phenylalanine levels constant in the human body); Homo sapiens [Okano 2007]
- phenylalanine + tetrahydrobiopterin + O2 => tyrosine + 4a-hydroxytetrahydrobiopterin (PAH is a key enzyme in the metabolic pathway of phenylalanine. Deficiency in PAH leads to high and persistent levels of this amino acid in theplasma of phenylketonuria patients, causing permanent neurological damage); Homo sapiens [Eavri 2007]

Substrates and products:
- EPR and UV-Vis studies of enzyme-nitric oxide adducts, increase in NO affinity in the presence of substrate, overview; Chromobacterium violaceum [Han 2006]
- does not use thiodiglycolic acid as substrate; Homo sapiens [Steventon 2009b]
- no activity against 5-deaza,6-methyltetrahydropterin; Chromobacterium violaceum [Subedi 2016]
- phenylalanine monooxygenase is the only enzyme responsible for the sulfur oxygenation of S-carboxymethyl-L-cysteine; Mus musculus [Vandenbossche 2016]
- the enzyme is nearly incapable of hydroxylating tyrosine; Homo sapiens [Daubner 2013]
- the rate of clearance of the substrates via human PAH is L-phenylalanine > L-methionine > S-carboxy-methyl-L-cysteine > S-methyl-L-cysteine; Homo sapiens [Patel 2008]
- the rate of clearance of the substrates via rat PAH is L-phenylalanine > L-methionine > S-carboxy-methyl-L-cysteine > S-methyl-L-cysteine; Rattus norvegicus [Patel 2008]
- thiodiglycolic acid is not a substrate for PAH; Rattus norvegicus, Homo sapiens [Steventon 2009a]
- thiodiglycolic acid, (S)-pentyl-L-cysteine, (S)-hexyl-L-cysteine, (S)-heptyl-L-cysteine, (S)-octyl-L-cysteine, and (S)-benzyl-L-cysteine are no substrates; Homo sapiens [Boonyapiwat 2009]
- (S)-butyl-L-cysteine + 5,6,7,8-tetrahydrobiopterin + O2 -> ? (low activity); Homo sapiens [Boonyapiwat 2009]
- (S)-carboxymethyl-L-cysteine + 5,6,7,8-tetrahydrobiopterin + O2 -> (S)-carboxymethyl-L-cysteine S-oxide + dihydrobiopterin + H2O (low activity); Homo sapiens [Boonyapiwat 2009]
- (S)-ethyl-L-cysteine + 5,6,7,8-tetrahydrobiopterin + O2 -> (S)-ethyl-L-cysteine S-oxide + dihydrobiopterin + H2O; Homo sapiens [Boonyapiwat 2009]
- (S)-ethyl-L-cysteine + 5,6,7,8-tetrahydrobiopterin + O2 -> ? (low activity); Homo sapiens [Boonyapiwat 2009]
- (S)-methyl-ergothionine + 5,6,7,8-tetrahydrobiopterin + O2 -> ? (low activity); Homo sapiens [Boonyapiwat 2009]
- (S)-methyl-L-cysteine + 5,6,7,8-tetrahydrobiopterin + O2 -> (S)-methyl-L-cysteine S-oxide + dihydrobiopterin + H2O (low activity); Homo sapiens [Boonyapiwat 2009]
- (S)-propyl-L-cysteine + 5,6,7,8-tetrahydrobiopterin + O2 -> ? (low activity); Homo sapiens [Boonyapiwat 2009]
- 2-fluorophenylalanine + tetrahydrobiopterin + O2 -> ?; Rattus norvegicus [Kaufman 1987b]
- 3-(2-thienyl)-L-alanine + 6-methyltetrahydropterin + O2 -> ? + 6-methyldihydropterin + H2O; Homo sapiens [Stokka 2003]
- 3-(2-thienyl)-L-alanine + tetrahydrobiopterin + O2 -> ? + dihydrobiopterin + H2O; Homo sapiens [Andersen 2003]
- 3-fluorophenylalanine + tetrahydrobiopterin + O2 -> ?; Rattus norvegicus [Kaufman 1987b]
- 3-phenylserine + tetrahydrobiopterin + O2 -> ?; Rattus norvegicus, Chromobacterium violaceum [Kaufman 1987b, Fujisawa 1987]
- 4-chlorophenylalanine + tetrahydrobiopterin + O2 -> ?; Rattus norvegicus [Kaufman 1987b]
- 4-fluorophenylalanine + tetrahydrobiopterin + O2 -> ?; Rattus norvegicus, Homo sapiens [Kaufman 1987b, Woo 1974]
- 4-methyl-L-phenylalanine + 5,6,7,8-tetrahydrobiopterin + O2 -> ?; Chromobacterium violaceum [Panay 2008]
- 4-methylphenylalanine + 6,7-dimethyl-tetrahydropterin + O2 -> 4-(hydroxymethyl)phenylalanine + 3-methyltyrosine + H2O + 6,7-dimethyl-dihydropterin (product: 74% methyl-hydroxylation, 26% para-hydroxylation, shift of para-substituent by NIH shift mechanism); Chromobacterium violaceum [Carr 1995]
- 4-methylphenylalanine + 6,7-dimethyl-tetrahydropterin + O2 -> 4-(hydroxymethyl)phenylalanine + 3-methyltyrosine + H2O + 6,7-dimethyl-dihydropterin (product: 79% methyl-hydroxylation, 21% para-hydroxylation, shift of para-substituent by NIH shift mechanism); Rattus norvegicus [Carr 1995]
- Abz-VAA + tetrahydrobiopterin + O2 <=> ?; Homo sapiens [Miranda 2005]
- beta-2-thienylalanine + tetrahydrobiopterin + O2 -> ?; Rattus norvegicus [Kaufman 1987b]
- L-cyclohexylalanine + 6,7-dimethyl-tetrahydropterin + O2 -> 4-hydroxy-L-cyclohexylalanine + H2O + 6,7-dimethyl-dihydropterin (4times slower reaction than with L-phenylalanine); Chromobacterium violaceum [Carr 1995]
- L-cyclohexylalanine + 6,7-dimethyl-tetrahydropterin + O2 -> 4-hydroxy-L-cyclohexylalanine + H2O + 6,7-dimethyl-dihydropterin (50% less active than the enzyme from Chromobacterium violaceum); Rattus norvegicus [Carr 1995]
- L-methionine + 5,6,7,8-tetrahydrobiopterin + O2 -> ?; Homo sapiens, Rattus norvegicus [Patel 2008]
- L-methionine + 5,6,7,8-tetrahydrobiopterin + O2 -> ? (low activity); Homo sapiens [Boonyapiwat 2009]
- L-methionine + tetrahydrobiopterin + O2 -> ? (lysolecithin activated enzyme); Rattus norvegicus [Kaufman 1987b]
- L-norleucine + tetrahydrobiopterin + O2 -> ? (lysolecithin activated enzyme); Rattus norvegicus [Kaufman 1987b]
- L-norleucine + tetrahydrobiopterin + O2 -> ? + dihydrobiopterin + H2O (5% of the activity with 3-(2-thienyl)-L-alanine); Homo sapiens [Andersen 2003]
- L-Phe + tetrahydrobiopterin + O2 -> L-tyrosine + dihydrobiopterin + H2O; Homo sapiens [Boonyapiwat 2011]
- L-phenylalanine + (6R)-L-erythro-5,6,7,8-tetrahydrobiopterin + O2 -> L-tyrosine + 4a-hydroxy-(6R)-L-erythro-5,6,7,8-tetrahydrobiopterin; Homo sapiens, Caenorhabditis elegans [Pey 2006, Flydal 2010, Leandro 2011]
- L-phenylalanine + (6R)-L-erythro-5,6,7,8-tetrahydrobiopterin + O2 -> L-tyrosine + 4a-hydroxy-(6R)-L-erythro-5,6,7,8-tetrahydrobiopterin (an automated fluorescence-based continuous real-time PAH activity assay that is faster and more efficient but as precise and accurate as standard methods is developed. The assay is performed with and without preincubation of the enzyme with 1 mM L-Phe); Homo sapiens [Gersting 2010]
- L-phenylalanine + (6R)-L-erythro-5,6,7,8-tetrahydrobiopterin + O2 -> L-tyrosine + 4a-hydroxytetrahydrobiopterin; Homo sapiens [Dobrowolski 2009b]
- L-phenylalanine + (6R)-L-erythro-5,6,7,8-tetrahydrobiopterin + O2 structure-function relationships; products: L-tyrosine + 4a-hydroxy-(6R)-L-erythro-5,6,7,8-tetrahydrobiopterin; Homo sapiens [Pey 2006]
- L-phenylalanine + (7R)-5,6,7,8-tetrahydrobiopterin + O2 <=> L-tyrosine + 4a-hydroxytetrahydrobiopterin; Homo sapiens [Kowlessur 1996]
- L-phenylalanine + (7R,S)-tetrahydrobiopterin + O2 <=> L-tyrosine + 4a-hydroxytetrahydrobiopterin; Homo sapiens [Pey 2006]
- L-phenylalanine + 2-amino-4-hydroxy-6,7-dimethyltetrahydropteridine <=> ?; Chromobacterium violaceum [Fujisawa 1987, Nakata 1979]
- L-phenylalanine + 5,6,7,8-tetrahydro-L-biopterin + O2 -> L-tyrosine + 4a-hydroxytetrahydrobiopterin; Homo sapiens [Steventon 2009b]
- L-phenylalanine + 5,6,7,8-tetrahydrobiopterin + O2 -> L-tyrosine + 4a-hydroxy-tetrahydrobiopterin (specific for the L-isomer, no activity with the D-isomer, effects of isotopic substrates [4-2H]-, [3,5-2H2]-, and 2H5-phenylalanine, overview); Rattus norvegicus [Pavon 2006]
- L-phenylalanine + 5,6,7,8-tetrahydrobiopterin + O2 -> L-tyrosine + 4a-hydroxy-tetrahydrobiopterin (substrate binding by His285, Trp326, Arg270, Ser349, and Trp278); Homo sapiens [Teigen 2005]

References:
[Kaufman 1987b] Kaufman, S. Phenylalanine 4-monooxygenase from rat liver (1987), Methods Enzymol., 142, 3-17.
[Fujisawa 1987] Fujisawa, H.; Nakata, H. Phenylalanine 4-monooxygenase from Chromobacterium violaceum (1987), Methods Enzymol., 142, 44-49.
[Pember 1986] Pember, S.O.; Villafranca, J.J.; Benkovic, S.J. Phenylalanine hydroxylase from Chromobacterium violaceum is a copper-containing monooxygenase. Kinetics of the reductive activation of the enzyme (1986), Biochemistry, 25, 6611-6619.
[Nakata 1979] Nakata, H.; Yamauchi, T.; Fujisawa, H. Phenylalanine hydroxylase from Chromobacterium violaceum. Purification and characterization (1979), J. Biol. Chem., 254, 1829-1833.
[Woo 1974] Woo, S.L.C.; Gillam, S.S.; Woolf, L.I. The isolation and properties of phenylalanine hydroxylase from human liver (1974), Biochem. J., 139, 741-749.
[Carr 1995] Carr, R.T.; Balasubramanian, S.; Hawkins, P.C.D.; Benkovic, S.J. Mechanism of metal-independent hydroxylation by Chromobacterium violaceum phenylalanine hydroxylase (1995), Biochemistry, 34, 7525-7532.
[Kowlessur 1996] Kowlessur, D.; Citron, B.A.; Kaufman, S. Recombinant human phenylalanine hydroxylase: novel regulatory and structural properties (1996), Arch. Biochem. Biophys., 333, 85-95.
[Andreas Andersen 2002] Andreas Andersen, O.; Flatmark, T.; Hough, E. Crystal structure of the ternary complex of the catalytic domain of human phenylalanine hydroxylase with tetrahydrobiopterin and 3-(2-thienyl)-L-alanine, and its implications for the mechanism of catalysis and substrate activation (2002), J. Mol. Biol., 320, 1095-1108.
[Erlandsen 2002] Erlandsen, H.; Kim, J.Y.; Patch, M.G.; Han, A.; Volner, A.; Abu-Omar, M.M.; Stevens, R.C. Structural comparison of bacterial and human iron-dependent phenylalanine hydroxylases: similar fold, different stability and reaction rates (2002), J. Mol. Biol., 320, 645-661.
[Stokka 2003] Stokka, A.J.; Flatmark, T. Substrate-induced conformational transition in human phenylalanine hydroxylase as studied by surface plasmon resonance analyses: the effect of terminal deletions, substrate analogues and phosphorylation (2003), Biochem. J., 369, 509-518.
[Thorolfsson 2003] Thorolfsson, M.; Teigen, K.; Martinez, A. Activation of phenylalanine hydroxylase: effect of substitutions at Arg68 and Cys237 (2003), Biochemistry, 42, 3419-3428.
[Infanger 2004] Infanger, L.C.; Rocheleau, T.A.; Bartholomay, L.C.; Johnson, J.K.; Fuchs, J.; Higgs, S.; Chen, C.C.; Christensen, B.M. The role of phenylalanine hydroxylase in melanotic encapsulation of filarial worms in two species of mosquitoes (2004), Insect Biochem. Mol. Biol., 34, 1329-1338.
[Volner 2003] Volner, A.; Zoidakis, J.; Abu-Omar, M.M. Order of substrate binding in bacterial phenylalanine hydroxylase and its mechanistic implication for pterin-dependent oxygenases (2003), J. Biol. Inorg. Chem., 8, 121-128.
[Miranda 2005] Miranda, F.F.; Kolberg, M.; Andersson, K.K.; Geraldes, C.F.; Martinez, A. The active site residue tyrosine 325 influences iron binding and coupling efficiency in human phenylalanine hydroxylase (2005), J. Inorg. Biochem., 99, 1320-1328.
[Andersen 2003] Andersen, O.A.; Stokka, A.J.; Flatmark, T.; Hough, E. 2.0A resolution crystal structures of the ternary complexes of human phenylalanine hydroxylase catalytic domain with tetrahydrobiopterin and 3-(2-thienyl)-L-alanine or L-norleucine: substrate specificity and molecular motions related to substrate binding (2003), J. Mol. Biol., 333, 747-757.
[Pavon 2006] Pavon, J.A.; Fitzpatrick, P.F. Insights into the catalytic mechanisms of phenylalanine and tryptophan hydroxylase from kinetic isotope effects on aromatic hydroxylation (2006), Biochemistry, 45, 11030-11037.
[Leandro 2006] Leandro, J.; Nascimento, C.; Tavares de Almeida, I.; Leandro, P. Co-expression of different subunits of human phenylalanine hydroxylase: Evidence of negative interallelic complementation (2006), Biochim. Biophys. Acta, 1762, 544-550.
[Kim 2006] Kim, S.W.; Jung, J.; Oh, H.J.; Kim, J.; Lee, K.S.; Lee, D.H.; Park, C.; Kimm, K.; Koo, S.K.; Jung, S.C. Structural and functional analyses of mutations of the human phenylalanine hydroxylase gene (2006), Clin. Chim. Acta, 365, 279-287.
[Boonyapiwat 2005] Boonyapiwat, B.; Panagopoulos, P.; Jones, H.; Mitchell, S.C.; Forbes, B.; Steventon, G.B. Phenylalanine 4-monooxygenase and the S-oxidation of S-carboxymethyl-L-cysteine in HepG2 cells (2005), Drug Metabol. Drug Interact., 21, 1-18.
[Pey 2006] Pey, A.L.; Martinez, A.; Charubala, R.; Maitland, D.J.; Teigen, K.; Calvo, A.; Pfleiderer, W.; Wood, J.M.; Schallreuter, K.U. Specific interaction of the diastereomers 7(R)- and 7(S)-tetrahydrobiopterin with phenylalanine hydroxylase: implications for understanding primapterinuria and vitiligo (2006), FASEB J., 20, 2130-2132.
[Han 2006] Han, A.Y.; Lee, A.Q.; Abu-Omar, M.M. EPR and UV-Vis studies of the nitric oxide adducts of bacterial phenylalanine hydroxylase: effects of cofactor and substrate on the iron environment (2006), Inorg. Chem., 45, 4277-4283.
[Kozak 2006] Kozak, L.; Hrabincova, E.; Kintr, J.; Horky, O.; Zapletalova, P.; Blahakova, I.; Mejstrik, P.; Prochazkova, D. Identification and characterization of large deletions in the phenylalanine hydroxylase (PAH) gene by MLPA: evidence for both homologous and non-homologous mechanisms of rearrangement (2006), Mol. Genet. Metab., 89, 300-309.
[Teigen 2005] Teigen, K.; Jensen, V.R.; Martinez, A. The reaction mechanism of phenylalanine hydroxylase. - A question of coordination (2005), Pteridines, 16, 27-34.
[Siltberg-Liberles 2008] Siltberg-Liberles, J.; Martinez, A. Searching distant homologs of the regulatory ACT domain in phenylalanine hydroxylase (2008), Amino Acids, 36, 235-249.
[Daniele 2007] Daniele, A.; Cardillo, G.; Pennino, C.; Carbone, M.T.; Scognamiglio, D.; Correra, A.; Pignero, A.; Castaldo, G.; Salvatore, F. Molecular epidemiology of phenylalanine hydroxylase deficiency in Southern Italy: a 96% detection rate with ten novel mutations (2007), Ann. Hum. Genet., 71, 185-193.
[Bercovich 2008a] Bercovich, D.; Elimelech, A.; Yardeni, T.; Korem, S.; Zlotogora, J.; Gal, N.; Goldstein, N.; Vilensky, B.; Segev, R.; Avraham, S.; Loewenthal, R.; Schwartz, G.; Anikster, Y. A mutation analysis of the phenylalanine hydroxylase (PAH) gene in the Israeli population (2008), Ann. Hum. Genet., 72, 305-309.
[Li 2008] Li, J.; Fitzpatrick, P.F. Characterization of metal ligand mutants of phenylalanine hydroxylase: Insights into the plasticity of a 2-histidine-1-carboxylate triad (2008), Arch. Biochem. Biophys., 475, 164-168.
[Daniele 2008] Daniele, A.; Cardillo, G.; Pennino, C.; Carbone, M.T.; Scognamiglio, D.; Esposito, L.; Correra, A.; Castaldo, G.; Zagari, A.; Salvatore, F. Five human phenylalanine hydroxylase proteins identified in mild hyperphenylalaninemia patients are disease-causing variants (2008), Biochim. Biophys. Acta, 1782, 378-384.
[Calvo 2008] Calvo, A.C.; Pey, A.L.; Ying, M.; Loer, C.M.; Martinez, A. Anabolic function of phenylalanine hydroxylase in Caenorhabditis elegans (2008), FASEB J., 22, 3046-3058.
[Wang 2007] Wang, L.; Surendran, S.; Michals-Matalon, K.; Bhatia, G.; Tanskley, S.; Koch, R.; Grady, J.; Tyring, S.K.; Stevens, R.C.; Guttler, F.; Matalon, R. Mutations in the regulatory domain of phenylalanine hydroxylase and response to tetrahydrobiopterin (2007), Genet. Test., 11, 174-178.
[Zurflueh 2008] Zurflueh, M.R.; Zschocke, J.; Lindner, M.; Feillet, F.; Chery, C.; Burlina, A.; Stevens, R.C.; Thoeny, B.; Blau, N. Molecular genetics of tetrahydrobiopterin-responsive phenylalanine hydroxylase deficiency (2008), Hum. Mutat., 29, 167-175.
[Loaiza 2008] Loaiza, A.; Armstrong, K.M.; Baker, B.M.; Abu-Omar, M.M. Kinetics of thermal unfolding of phenylalanine hydroxylase variants containing different metal cofactors (FeII, CoII, and ZnII) and their isokinetic relationship (2008), Inorg. Chem., 47, 4877-4883.
[Leiros 2007] Leiros, H.K.; Pey, A.L.; Innselset, M.; Moe, E.; Leiros, I.; Steen, I.H.; Martinez, A. Structure of phenylalanine hydroxylase from Colwellia psychrerythraea 34H, a monomeric cold active enzyme with local flexibility around the active site and high overall stability (2007), J. Biol. Chem., 282, 21973-21986.
[Eavri 2007] Eavri, R.; Lorberboum-Galski, H. A novel approach for enzyme replacement therapy. The use of phenylalanine hydroxylase-based fusion proteins for the treatment of phenylketonuria (2007), J. Biol. Chem., 282, 23402-23409.
[Yan 2008] Yan, S.; Wu, G. Connecting mutant phenylalanine hydroxylase with phenylketonuria (2008), J. Clin. Monit. Comput., 22, 333-342.
[Patel 2007] Patel, N.G.; Iliadou, C.; Boonyapiwat, B.; Barlow, D.J.; Forbes, B.; Mitchell, S.C.; Steventon, G.B. Enzyme kinetic and molecular modelling studies of sulphur-containing substrates of phenylalanine 4-monooxygenase (2007), J. Enzyme Inhib. Med. Chem., 23, 958-63.
[Bercovich 2008b] Bercovich, D.; Elimelech, A.; Zlotogora, J.; Korem, S.; Yardeni, T.; Gal, N.; Goldstein, N.; Vilensky, B.; Segev, R.; Avraham, S.; Loewenthal, R.; Schwartz, G.; Anikster, Y. Genotype-phenotype correlations analysis of mutations in the phenylalanine hydroxylase (PAH) gene (2008), J. Hum. Genet., 53, 407-418.
[Gramer 2007] Gramer, G.; Burgard, P.; Garbade, S.F.; Lindner, M. Effects and clinical significance of tetrahydrobiopterin supplementation in phenylalanine hydroxylase-deficient hyperphenylalaninaemia (2007), J. Inherit. Metab. Dis., 30, 556-562.
[Dobrowolski 2007] Dobrowolski, S.F.; Ellingson, C.; Coyne, T.; Grey, J.; Martin, R.; Naylor, E.W.; Koch, R.; Levy, H.L. Mutations in the phenylalanine hydroxylase gene identified in 95 patients with phenylketonuria using novel systems of mutation scanning and specific genotyping based upon thermal melt profiles (2007), Mol. Genet. Metab., 91, 218-227.
[Okano 2007] Okano, Y.; Takatori, K.; Kudo, S.; Sakaguchi, T.; Asada, M.; Kajiwara, M.; Yamano, T. Effects of tetrahydrobiopterin and phenylalanine on in vivo human phenylalanine hydroxylase by phenylalanine breath test (2007), Mol. Genet. Metab., 92, 308-314.
[Lartey 2008] Lartey, F.M.; Austic, R.E. Phenylalanine requirement, imbalance, and dietary excess in one-week-old chicks: growth and phenylalanine hydroxylase activity (2008), Poult. Sci., 87, 291-297.
[Nascimento 2008] Nascimento, C.; Leandro, J.; Tavares de Almeida, I.; Leandro, P. Modulation of the activity of newly synthesized human phenylalanine hydroxylase mutant proteins by low-molecular-weight compounds (2008), Protein J., 27, 392-400.
[Panay 2008] Panay, A.J.; Fitzpatrick, P.F. Kinetic isotope effects on aromatic and benzylic hydroxylation by Chromobacterium violaceum phenylalanine hydroxylase as probes of chemical mechanism and reactivity (2008), Biochemistry, 47, 11118-11124.
[Lee 2008] Lee, Y.W.; Lee, D.H.; Kim, N.D.; Lee, S.T.; Ahn, J.Y.; Choi, T.Y.; Lee, Y.K.; Kim, S.H.; Kim, J.W.; Ki, C.S. Mutation analysis of PAH gene and characterization of a recurrent deletion mutation in Korean patients with phenylketonuria (2008), Exp. Mol. Med., 40, 533-540.
[Steventon 2009a] Steventon, G.B.; Mitchell, S.C. Phenylalanine 4-monooxygenase and the role of endobiotic metabolism enzymes in xenobiotic biotransformation (2009), Expert. Opin. Drug Metab. Toxicol., 5, 1213-1221.
[Kino 2009] Kino, K.; Hara, R.; Nozawa, A. Enhancement of L-tryptophan 5-hydroxylation activity by structure-based modification of L-phenylalanine 4-hydroxylase from Chromobacterium violaceum (2009), J. Biosci. Bioeng., 108, 184-189.
[Patel 2008] Patel, N.; Iliadou, C.; Boonyapiwat, B.; Barlow, D.; Forbes, B.; Mitchell, S.; Steventon, G. Enzyme kinetic and molecular modelling studies of sulphur-containing substrates of phenylalanine 4-monooxygenase (2008), J. Enzyme Inhib. Med. Chem., 23, 958-963.
[Dobrowolski 2009b] Dobrowolski, S.F.; Pey, A.L.; Koch, R.; Levy, H.; Ellingson, C.C.; Naylor, E.W.; Martinez, A. Biochemical characterization of mutant phenylalanine hydroxylase enzymes and correlation with clinical presentation in hyperphenylalaninaemic patients (2009), J. Inherit. Metab. Dis., 32, 10-21.
[Boonyapiwat 2009] Boonyapiwat, B.; Panaretou, B.; Forbes, B.; Mitchell, S.C.; Steventon, G.B. Human phenylalanine monooxygenase and thioether metabolism (2009), J. Pharm. Pharmacol., 61, 63-67.
[Steventon 2009b] Steventon, G.B.; Mitchell, S.C.; Perez, B.; Desviat, L.R.; Ugarte, M. The activity of wild type and mutant phenylalanine hydroxylase with respect to the C-oxidation of phenylalanine and the S-oxidation of S-carboxymethyl-L-cysteine (2009), Mol. Genet. Metab., 96, 27-31.
[Flydal 2010] Flydal, M.I.; Mohn, T.C.; Pey, A.L.; Siltberg-Liberles, J.; Teigen, K.; Martinez, A. Superstoichiometric binding of L-Phe to phenylalanine hydroxylase from Caenorhabditis elegans: evolutionary implications (2010), Amino Acids, 39, 1463-1475.
[Li 2011] Li, J.; Ilangovan, U.; Daubner, S.C.; Hinck, A.P.; Fitzpatrick, P.F. Direct evidence for a phenylalanine site in the regulatory domain of phenylalanine hydroxylase (2011), Arch. Biochem. Biophys., 505, 250-255.
[Li 2010] Li, J.; Dangott, L.J.; Fitzpatrick, P.F. Regulation of phenylalanine hydroxylase: conformational changes upon phenylalanine binding detected by hydrogen/deuterium exchange and mass spectrometry (2010), Biochemistry, 49, 3327-3335.
[Leandro 2011] Leandro, J.; Leandro, P.; Flatmark, T. Heterotetrameric forms of human phenylalanine hydroxylase: co-expression of wild-type and mutant forms in a bicistronic system (2011), Biochim. Biophys. Acta, 1812, 602-612.
[Gersting 2010] Gersting, S.W.; Staudigl, M.; Truger, M.S.; Messing, D.D.; Danecka, M.K.; Sommerhoff, C.P.; Kemter, K.F.; Muntau, A.C. Activation of phenylalanine hydroxylase induces positive cooperativity toward the natural cofactor (2010), J. Biol. Chem., 285, 30686-30697.
[Boonyapiwat 2011] Boonyapiwat, B.; Mitchell, S.; Steventon, G. Recombinant heteromeric phenylalanine monooxygenase and the oxygenation of carbon and sulfur substrates (2011), J. Pharm. Pharmacol., 63, 558-564.
[Jaffe 2013] Jaffe, E.K.; Stith, L.; Lawrence, S.H.; Andrake, M.; Dunbrack, R.L. A new model for allosteric regulation of phenylalanine hydroxylase: implications for disease and therapeutics (2013), Arch. Biochem. Biophys., 530, 73-82.
[Roberts 2013] Roberts, K.M.; Pavon, J.A.; Fitzpatrick, P.F. Kinetic mechanism of phenylalanine hydroxylase: intrinsic binding and rate constants from single-turnover experiments (2013), Biochemistry, 52, 1062-1073.
[Daubner 2013] Daubner, S.C.; Avila, A.; Bailey, J.O.; Barrera, D.; Bermudez, J.Y.; Giles, D.H.; Khan, C.A.; Shaheen, N.; Thompson, J.W.; Vasquez, J.; Oxley, S.P.; Fitzpatrick, P.F. Mutagenesis of a specificity-determining residue in tyrosine hydroxylase establishes that the enzyme is a robust phenylalanine hydroxylase but a fragile tyrosine hydroxylase (2013), Biochemistry, 52, 1446-1455.
[Ronau 2013] Ronau, J.A.; Paul, L.N.; Fuchs, J.E.; Corn, I.R.; Wagner, K.T.; Liedl, K.R.; Abu-Omar, M.M.; Das, C. An additional substrate binding site in a bacterial phenylalanine hydroxylase (2013), Eur. Biophys. J., 42, 691-708.
[Kim 2012] Kim, H.L.; Park, M.B.; Kim, Y.; Yang, Y.G.; Lee, S.W.; Zhuang, N.; Lee, K.H.; Park, Y.S. Dictyostelium phenylalanine hydroxylase is activated by its substrate phenylalanine (2012), FEBS Lett., 586, 3596-3600.
[Flydal 2013] Flydal, M.I.; Martinez, A. Phenylalanine hydroxylase: function, structure, and regulation (2013), IUBMB Life, 65, 341-349.
[Flydal 2012] Flydal, M.I.; Chatfield, C.H.; Zheng, H.; Gunderson, F.F.; Aubi, O.; Cianciotto, N.P.; Martinez, A. Phenylalanine hydroxylase from Legionella pneumophila is a thermostable enzyme with a major functional role in pyomelanin synthesis (2012), PLoS ONE, 7, e46209.
[Carluccio 2013] Carluccio, C.; Fraternali, F.; Salvatore, F.; Fornili, A.; Zagari, A. Structural features of the regulatory ACT domain of phenylalanine hydroxylase (2013), PLoS ONE, 8, e79482.
[Shi 2012] Shi, Z.; Sellers, J.; Moult, J. Protein stability and in vivo concentration of missense mutations in phenylalanine hydroxylase (2012), Proteins, 80, 61-70.
[Ronau 2014] Ronau, J.A.; Paul, L.N.; Fuchs, J.E.; Liedl, K.R.; Abu-Omar, M.M.; Das, C. A conserved acidic residue in phenylalanine hydroxylase contributes to cofactor affinity and catalysis (2014), Biochemistry, 53, 6834-6848 .
[Roberts 2014] Roberts, K.M.; Khan, C.A.; Hinck, C.S.; Fitzpatrick, P.F. Activation of phenylalanine hydroxylase by phenylalanine does not require binding in the active site (2014), Biochemistry, 53, 7846-7853 .
[Zhang 2015] Zhang, S.; Hinck, A.P.; Fitzpatrick, P.F. The amino acid specificity for activation of phenylalanine hydroxylase matches the specificity for stabilization of regulatory domain dimers (2015), Biochemistry, 54, 5167-5174 .
[Subedi 2016] Subedi, B.P.; Fitzpatrick, P.F. Kinetic mechanism and intrinsic rate constants for the reaction of a bacterial phenylalanine hydroxylase (2016), Biochemistry, 55, 6848-6857 .
[Hayakawa 2017] Hayakawa, D.; Yamaotsu, N.; Nakagome, I.; Ozawa, S.I.; Yoshida, T.; Hirono, S. In silico analyses of the effects of a point mutation and a pharmacological chaperone on the thermal fluctuation of phenylalanine hydroxylase (2017), Biophys. Chem., 228, 47-54 .
[Ye 2016] Ye, S.; Zhou, L.; Zhou, Z. Thermal stability improvement for phenylalanine hydroxylase by site-directed mutagenesis (2016), Chin. J. Biotechnol., 32, 1243-1254 .
[Ramirez 2017] Ramirez, A.M.; Rodriguez-Lopez, A.; Ardila, A.; Beltran, L.; Patarroyo, C.A.; Melendez, A.D.P.; Sanchez, O.F.; Almeciga-Diaz, C.J. Production of human recombinant phenylalanine hydroxylase in Lactobacillus plantarum for gastrointestinal delivery (2017), Eur. J. Pharm. Sci., 109, 48-55 .
[Leandro 2017a] Leandro, J.; Stokka, A.J.; Teigen, K.; Andersen, O.A.; Flatmark, T. Substituting Tyr138 in the active site loop of human phenylalanine hydroxylase affects catalysis and substrate activation (2017), FEBS Open Bio, 7, 1026-1036 .
[Leandro 2017b] Leandro, J.; Saraste, J.; Leandro, P.; Flatmark, T. PKU mutation p.G46S prevents the stereospecific binding of L-phenylalanine to the dimer of human phenylalanine hydroxylase regulatory domain (2017), FEBS open bio, 7, 195-203 .
[Pecimonova 2017] Pecimonova, M.; Polak, E.; Csicsay, F.; Reblova, K.; Stojiljkovic, M.; Levarski, Z.; Skultety, L.; Kadasi, L.; Soltysova, A. Functional and structural characterisation of 5 missense mutations of the phenylalanine hydroxylase (2017), Gen. Physiol. Biophys., 36, 361-371 .
[Yu 2014] Yu, W.; He, J.; Yang, X.; Zou, H.; Gui, J.; Wang, R.; Yang, L.; Wang, Z.; Lei, Q. Characterization of phenylalanine hydroxylase gene mutations in phenylketonuria in Xinjiang of China (2014), Int. J. Clin. Exp. Med., 7, 4406-4412 .
[Meisburger 2016] Meisburger, S.P.; Taylor, A.B.; Khan, C.A.; Zhang, S.; Fitzpatrick, P.F.; Ando, N. Domain movements upon activation of phenylalanine hydroxylase characterized by crystallography and chromatography-coupled small-angle X-ray scattering (2016), J. Am. Chem. Soc., 138, 6506-6516 .
[Zhang 2016] Zhang, S.; Fitzpatrick, P.F. Identification of the allosteric site for phenylalanine in rat phenylalanine hydroxylase (2016), J. Biol. Chem., 291, 7418-7425 .
[Chadha 2015] Chadha, N.; Tiwari, A.K.; Kumar, V.; Milton, M.D.; Mishra, A.K. In silico thermodynamics stability change analysis involved in BH4 responsive mutations in phenylalanine hydroxylase QM/MM and MD simulations analysis (2015), J. Biomol. Struct. Dyn., 33, 573-583 .
[Carluccio 2016] Carluccio, C.; Fraternali, F.; Salvatore, F.; Fornili, A.; Zagari, A. Towards the identification of the allosteric Phe-binding site in phenylalanine hydroxylase (2016), J. Biomol. Struct. Dyn., 34, 497-507 .
[Reblova 2015] Reblova, K.; Kulhanek, P.; Fajkusova, L. Computational study of missense mutations in phenylalanine hydroxylase (2015), J. Mol. Model., 21, 70 .
[Baruteau 2014] Baruteau, J.; Nyabi, O.; Najimi, M.; Fauvart, M.; Sokal, E. Adult human liver mesenchymal progenitor cells express phenylalanine hydroxylase (2014), J. Pediatr. Endocrinol. Metab., 27, 863-868 .
[Shen 2016] Shen, N.; Heintz, C.; Thiel, C.; Okun, J.G.; Hoffmann, G.F.; Blau, N. Co-expression of phenylalanine hydroxylase variants and effects of interallelic complementation on in vitro enzyme activity and genotype-phenotype correlation (2016), Mol. Genet. Metab., 117, 328-335 .
[Becher 2016] Becher, I.; Werner, T.; Doce, C.; Zaal, E.A.; Toegel, I.; Khan, C.A.; Rueger, A.; Muelbaier, M.; Salzer, E.; Berkers, C.R.; Fitzpatrick, P.F.; Bantscheff, M.; Savitski, M.M. Thermal profiling reveals phenylalanine hydroxylase as an off-target of panobinostat (2016), Nat. Chem. Biol., 12, 908-910 .
[Arturo 2016] Arturo, E.; Gupta, K.; Héroux, A.; Stith, L.; Cross, P.; Parker, E.; Loll, P.; Jaffe, E. First structure of full-length mammalian phenylalanine hydroxylase reveals the architecture of an autoinhibited tetramer (2016), Proc. Natl. Acad. Sci. USA, 113, 2394-2399 .
[Fuchs 2014] Fuchs, J.; Fuchs, D.; Liedl, K. Dynamic regulation of phenylalanine hydroxylase (2014), Pteridines, 25, 33-39 .
[Patel 2016] Patel, D.; Kopec, J.; Fitzpatrick, F.; McCorvie, T.J.; Yue, W.W. Structural basis for ligand-dependent dimerization of phenylalanine hydroxylase regulatory domain (2016), Sci. Rep., 6, 23748 .
[Vandenbossche 2016] Vandenbossche, E.; Lucas, C.; Mistry, L.; Garfield, E.; Mitchell, S.; Steventon, G. Phenylalanine monooxygenase and the sulfur oxygenation of S-carboxymethyl-L-cysteine in mice (2016), Xenobiotica, 46, 379-384 .